RHEA:39643: (2E,18Z,21Z,24Z,27Z,30Z,33Z)-hexatriacontaheptaenoyl-CoA + NADPH + H(+) = (18Z,21Z,24Z,27Z,30Z,33Z)-hexatriacontahexaenoyl-CoA + NADP(+)

Left side:
- (2E,18Z,21Z,24Z,27Z,30Z,33Z)-hexatriacontaheptaenoyl-CoA [(2E,18Z,21Z,24Z,27Z,30Z,33Z)-hexatriacontaheptaenoyl-CoA(4−)]: CHEBI:76514; formula C57H88N7O17P3S, charge -4; SMILES CC/C=C\C/C=C\C/C=C\C/C=C\C/C=C\C/C=C\CCCCCCCCCCCCCC/C=C/C(=O)SCCNC(=O)CCNC(=O)[C@H](O)C(C)(C)COP(=O)([O-])OP(=O)([O-])OC[C@H]1O[C@@H](n2cnc3c(N)ncnc32)[C@H](O)[C@@H]1OP(=O)([O-])[O-]
- NADPH [NADPH(4−)]: CHEBI:57783; formula C21H26N7O17P3, charge -4; SMILES NC(=O)C1=CN([C@@H]2O[C@H](COP(=O)([O-])OP(=O)([O-])OC[C@H]3O[C@@H](n4cnc5c(N)ncnc54)[C@H](OP(=O)([O-])[O-])[C@@H]3O)[C@@H](O)[C@H]2O)C=CC1
- H(+) [hydron]: CHEBI:15378; formula H, charge 1; SMILES [H+]
Right side:
- (18Z,21Z,24Z,27Z,30Z,33Z)-hexatriacontahexaenoyl-CoA [(18Z,21Z,24Z,27Z,30Z,33Z)-hexatriacontahexaenoyl-CoA(4−)]: CHEBI:76515; formula C57H90N7O17P3S, charge -4; SMILES CC/C=C\C/C=C\C/C=C\C/C=C\C/C=C\C/C=C\CCCCCCCCCCCCCCCCC(=O)SCCNC(=O)CCNC(=O)[C@H](O)C(C)(C)COP(=O)([O-])OP(=O)([O-])OC[C@H]1O[C@@H](n2cnc3c(N)ncnc32)[C@H](O)[C@@H]1OP(=O)([O-])[O-]
- NADP(+) [NADP(3−)]: CHEBI:58349; formula C21H25N7O17P3, charge -3; SMILES NC(=O)c1ccc[n+]([C@@H]2O[C@H](COP(=O)([O-])OP(=O)([O-])OC[C@H]3O[C@@H](n4cnc5c(N)ncnc54)[C@H](OP(=O)([O-])[O-])[C@@H]3O)[C@@H](O)[C@H]2O)c1
Reaction SMILES (left to right): CC/C=C\C/C=C\C/C=C\C/C=C\C/C=C\C/C=C\CCCCCCCCCCCCCC/C=C/C(=O)SCCNC(=O)CCNC(=O)[C@H](O)C(C)(C)COP(=O)([O-])OP(=O)([O-])OC[C@H]1O[C@@H](N2C=NC3=C2N=CN=C3N)[C@H](O)[C@@H]1OP(=O)([O-])[O-].NC(=O)C1=CN([C@@H]2O[C@H](COP(=O)([O-])OP(=O)([O-])OC[C@H]3O[C@@H](N4C=NC5=C4N=CN=C5N)[C@H](OP(=O)([O-])[O-])[C@@H]3O)[C@@H](O)[C@H]2O)C=CC1.[H+]>>CC/C=C\C/C=C\C/C=C\C/C=C\C/C=C\C/C=C\CCCCCCCCCCCCCCCCC(=O)SCCNC(=O)CCNC(=O)[C@H](O)C(C)(C)COP(=O)([O-])OP(=O)([O-])OC[C@H]1O[C@@H](N2C=NC3=C2N=CN=C3N)[C@H](O)[C@@H]1OP(=O)([O-])[O-].NC(=O)C1=CC=C[N+]([C@@H]2O[C@H](COP(=O)([O-])OP(=O)([O-])OC[C@H]3O[C@@H](N4C=NC5=C4N=CN=C5N)[C@H](OP(=O)([O-])[O-])[C@@H]3O)[C@@H](O)[C@H]2O)=C1
Status: approved, chemically balanced.

Literature: PMID:12482854
